MNXR182028: quinone reductase

Reaction: H(+) (MNXM1) + NADPH (MNXM738702) + 2-methoxy-6-all-trans-decaprenyl-1,4-benzoquinone (MNXM9805) = NADP(+) (MNXM5) + 2-methoxy-6-(all-trans-decaprenyl)benzene-1,4-diol (MNXM9809)
Mass and charge balanced.
Compounds:
- H(+) (MNXM1; mnx:PROTON), H, charge 1, SMILES [H+]
- NADPH (MNXM738702; chebi:57783), C21H26N7O17P3, charge -4, SMILES NC(=O)C1=CN([C@@H]2O[C@H](COP(=O)([O-])OP(=O)([O-])OC[C@H]3O[C@@H](N4C=NC5=C4N=CN=C5N)[C@H](OP(=O)([O-])[O-])[C@@H]3O)[C@@H](O)[C@H]2O)C=CC1
- 2-methoxy-6-all-trans-decaprenyl-1,4-benzoquinone (MNXM9805; chebi:50773), C57H86O3, charge 0, SMILES COC1=CC(=O)C=C(C/C=C(\C)CC/C=C(\C)CC/C=C(\C)CC/C=C(\C)CC/C=C(\C)CC/C=C(\C)CC/C=C(\C)CC/C=C(\C)CC/C=C(\C)CCC=C(C)C)C1=O
- NADP(+) (MNXM5; chebi:58349), C21H25N7O17P3, charge -3, SMILES NC(=O)C1=CC=C[N+]([C@@H]2O[C@H](COP(=O)([O-])OP(=O)([O-])OC[C@H]3O[C@@H](N4C=NC5=C4N=CN=C5N)[C@H](OP(=O)([O-])[O-])[C@@H]3O)[C@@H](O)[C@H]2O)=C1
- 2-methoxy-6-(all-trans-decaprenyl)benzene-1,4-diol (MNXM9809; chebi:64180), C57H88O3, charge 0, SMILES COC1=C(O)C(C/C=C(\C)CC/C=C(\C)CC/C=C(\C)CC/C=C(\C)CC/C=C(\C)CC/C=C(\C)CC/C=C(\C)CC/C=C(\C)CC/C=C(\C)CCC=C(C)C)=CC(O)=C1
EC numbers: 1.6.5.2 (NAD(P)H dehydrogenase (quinone))

The same reaction in each source database:
- ModelSEED rxn36788 (quinone reductase; DT-diaphorase; NAD(P)H dehydrogenase; NAD(P)H dehydrogenase (quinone); NAD(P)H menadione reductase; NAD(P)H-quinone dehydrogenase; NAD(P)H-quinone oxidoreductase; NAD(P)H2 dehydrogenase (quinone); NAD(P)H: (quinone-acceptor)oxidoreductase; NAD(P)H: menadione oxidoreductase; NAD(P)H:(quinone-acceptor) oxidoreductase; NAD(P)H:quinone oxidoreductase; NADH-menadione reductase; NQO1; NQOR-RXN.c.metaexp.CPD-11659_CPD-9869_NADP_NADPH; QR1; dehydrogenase, reduced nicotinamide adenine dinucleotide (phosphate, quinone); diaphorase; flavoprotein NAD(P)H-quinone reductase; menadione oxidoreductase; menadione reductase; naphthoquinone reductase; p-benzoquinone reductase; phylloquinone reductase; reduced NAD(P)H dehydrogenase; reduced nicotinamide-adenine dinucleotide (phosphate) dehydrogenase; viologen accepting pyridine nucleotide oxidoreductase; vitamin K reductase; vitamin-K reductase): NADPH + H+ + 2-decaprenyl-6-methoxy-1,4-benzoquinone = NADP + 2-methoxy-6-all trans-decaprenyl-2-methoxy-1,4-benzoquinol
- ModelSEED rxn36862 (quinone reductase; DT-diaphorase; NAD(P)H dehydrogenase; NAD(P)H dehydrogenase (quinone); NAD(P)H menadione reductase; NAD(P)H-quinone dehydrogenase; NAD(P)H-quinone oxidoreductase; NAD(P)H2 dehydrogenase (quinone); NAD(P)H: (quinone-acceptor)oxidoreductase; NAD(P)H: menadione oxidoreductase; NAD(P)H:(quinone-acceptor) oxidoreductase; NAD(P)H:quinone oxidoreductase; NADH-menadione reductase; NQO1; NQOR-RXN.d.metaexp.CPD-11659_CPD-9869_NADP_NADPH; QR1; dehydrogenase, reduced nicotinamide adenine dinucleotide (phosphate, quinone); diaphorase; flavoprotein NAD(P)H-quinone reductase; menadione oxidoreductase; menadione reductase; naphthoquinone reductase; p-benzoquinone reductase; phylloquinone reductase; reduced NAD(P)H dehydrogenase; reduced nicotinamide-adenine dinucleotide (phosphate) dehydrogenase; viologen accepting pyridine nucleotide oxidoreductase; vitamin K reductase; vitamin-K reductase): NADPH + H+ + 2-decaprenyl-6-methoxy-1,4-benzoquinone = NADP + 2-methoxy-6-all trans-decaprenyl-2-methoxy-1,4-benzoquinol
